ANK2 (ankyrin 2, neuronal)
Signalling relations curated in SPIKE. Organism: Homo sapiens.

- Upstream: MIR122 inhibits (-) ANK2. Luciferase activity assay [Tsai 2009, PMID 19296470]
- Interacts with: NCK1 [PMID 17474147]; TNIK (Y2H) [PMID 17145710]; OBSCN [PMID 12527750]